Automatic matches of the figure's words to Homo sapiens gene names (unchecked): PTEN, MTOR, MDM2, CASP9, CASP3

Caption: Signaling pathways mediated by rat sarcoma (Ras) and protein kinase B (Akt). Ras and Akt are key apoptosis mediators responsible for several regulatory pathways. There is experimental evidence to implicate that many of the proteins in these pathways as being regulated by Grx and protein glutathionylation, as indicated by an asterisk (*). Depending on the cellular insult, cell type, and protein target, alterations in protein glutathionylation may result in cell survival or apoptosis. Ras is responsible for mediating the Akt, mitogen-activated protein kinase/extracellular signal-regulated kinase kinase kinase (MEKK)/extracellular signal-regulated kinase (ERK), and MKK/JNK pathways. Glutathionylated Ras is an active form of this protein that can lead to increased Akt activity and therefore cell survival via the nuclear factor kappa-light chain enhancer of activated B cells (NFκB) cascade. When Grx deglutathionylates Ras, this can result in activation of the MEKK pathway and inhibition of Akt, resulting in apoptosis. An upstream regulator of Akt is phosphatase and tensin homolog (PTEN), which is responsible for dephosphorylating PIP3, preventing the activation of Akt. PTEN-SSG is the inactive form of this protein, and is no longer able to dephosphorylate PIP3. Therefore, in the absence of Grx, PIP3 is phosphorylated and capable of activating Akt, resulting in cell survival. Like PTEN-SSG, protein kinase C (PKC) is also inhibited when it is glutathionylated. However, this protein modification prevents PKC's ability to phosphorylate and activate Akt, causing apoptosis. The downstream effectors of Akt include apoptosis signaling kinase (ASK1), Apaf-1/caspase-9, and the NFκB pathway. Many of these proteins can also be regulated by Grx and protein glutathionylation. Grx is capable of binding to ASK1 resulting in the inhibition of this protein and ultimately cell survival. Grx regulates the NFκB pathway via deglutathionylation of IKK and NFκB. Grx is implicated in many of the cellular survival/death signaling mechanisms, evident by the number of proteins potentially regulated by Grx and glutathionylation in these pathways.
Paper: Protein-Thiol Oxidation and Cell Death: Regulatory Role of Glutaredoxins. Erin M.G. Allen, et al. Antioxid Redox Signal. 2012 Dec 15;17(12):1748-1763. PMC3474186, F4
Pathway figure: Signaling pathways mediated by rat sarcoma (Ras) and protein kinase B (Akt)
